Organism: Homo sapiens
Source: CollecTRI2
Regulator class: DNA-binding transcription factor
Content: signed links from curated resources and from text mining of abstracts (ExTRI2); counts in brackets are statements of an increase or a decrease

Activated targets (2):
- HNF4G (hepatocyte nuclear factor 4 gamma): ExTRI2; PMID 34819492
- PPARGC1A (PPARG coactivator 1 alpha): ExTRI2; PMID 28970281

Repressed targets (3):
- ACTA2 (actin alpha 2, smooth muscle): ExTRI2; PMID 32749240
- PRM1 (protamine 1): ExTRI2, NTNU Curated (0 up, 2 down); PMID 11564883, 10849508, 12297523, 25336347, 26773323
- HSPA6 (heat shock protein family A (Hsp70) member 6): ExTRI2 (0 up, 2 down); PMID 37030331

Targets with no sign in the literature, given a positive sign by the database's default rules (2):
- DDX3Y (DEAD-box helicase 3 Y-linked): ExTRI2; PMID 20374305
- PGK2 (phosphoglycerate kinase 2): ExTRI2; PMID 18380784

Regulator: YBX2 (Y-box binding protein 2)
